Possible Homo sapiens genes, matched automatically to the figure's text: TIRAP, MYD88, CGAS, IRAK4, IRAK2, IRAK1, TRAF6, TAB2, TAB3, TRAF3, TBK1, IRF3, IRF7, HMGB1, APCS, CD40, NLRP3

Caption: Adjuvants including TLR agonists (A), cGAS-STING agonists (B), polyphosphazene (C), and ICD-based immune stimulators (D) mediate downstream signaling pathways
Paper: Biomaterials nanoplatform-based tumor vaccines for immunotherapy. Zhilin Li, et al. Bioact Mater. 2025 Sep;51(NA). PMC12268350, F3
Pathway figure: Biomaterials nanoplatform-based tumor vaccines for immunotherapy
